Rpa2 (MGI:MGI:1339939)
Organism: Mus musculus
Type: Gene Ontology causal activity model

Annotated activities:
- Rpa2 has DNA binding [PMID 1908076]
- Rpa2 has protein binding; input Tipin [PMID 17141802]
Other statements:
- Rpa2 (part of DNA replication factor A complex) [GO_REF:0000008]